MNXR107606: donor:hydrogen-peroxide oxidoreductase

Reaction: guaiacyl lignin (MNXM11732) = (E)-coniferol (MNXM880)
Not balanced or not checked.
Compounds:
- guaiacyl lignin (MNXM11732; chebi:64475)
- (E)-coniferol (MNXM880; chebi:17745), C10H12O3, charge 0, SMILES COC1=CC(/C=C/CO)=CC=C1O
EC numbers: 1.11.1.21 (catalase peroxidase); 1.11.1.7 (peroxidase)

The same reaction in each source database:
- KEGG R02596 (donor:hydrogen-peroxide oxidoreductase): Coniferyl alcohol <=> Guaiacyl lignin
- ModelSEED rxn06186 (Donor:hydrogen-peroxide oxidoreductase; R02596): Coniferol = Guaiacyl lignin
